MNXR120298: reaction in the MetaNetX namespace

Reaction: di-trans,octa-cis-undecaprenyl diphosphate (MNXM1364683) + a mature peptidoglycan with (L-alanyl-gamma-D-glutamyl-meso-2,6-diaminopimeloyl-glycine) tetrapeptide (MNXM166795) = a nascent peptidoglycan with (L-alanyl-gamma-D-glutamyl-meso-2,6-diaminopimeloyl-glycine) tetrapeptide (MNXM147992)
Not balanced or not checked.
Compounds:
- di-trans,octa-cis-undecaprenyl diphosphate (MNXM1364683; chebi:58405), C55H89O7P2, charge -3, SMILES CC(C)=CCC/C(C)=C/CC/C(C)=C/CC/C(C)=C\CC/C(C)=C\CC/C(C)=C\CC/C(C)=C\CC/C(C)=C\CC/C(C)=C\CC/C(C)=C\CC/C(C)=C\COP(=O)([O-])OP(=O)([O-])[O-]
- a mature peptidoglycan with (L-alanyl-gamma-D-glutamyl-meso-2,6-diaminopimeloyl-glycine) tetrapeptide (MNXM166795; metacycM:CPD-18809), C36H54N7O20*, charge -2, SMILES [*]O[C@H]1[C@H](O)[C@@H](NC(C)=O)[C@H](O[C@@H]2C3COC(O3)[C@H](NC(C)=O)[C@H]2O[C@H](C)C(=O)N[C@@H](C)C(=O)N[C@H](CCC(=O)N[C@@H](CCC[C@@H]([NH3+])C(=O)[O-])C(=O)NCC(=O)[O-])C(=O)[O-])O[C@@H]1CO
- a nascent peptidoglycan with (L-alanyl-gamma-D-glutamyl-meso-2,6-diaminopimeloyl-glycine) tetrapeptide (MNXM147992; metacycM:CPD-17969), C91H144N7O27P2*, charge -4, SMILES [*]O[C@H]1[C@H](O)[C@@H](NC(C)=O)[C@H](O[C@H]2[C@H](O[C@H](C)C(=O)N[C@@H](C)C(=O)N[C@H](CCC(=O)N[C@@H](CCC[C@@H]([NH3+])C(=O)[O-])C(=O)NCC(=O)[O-])C(=O)[O-])[C@@H](NC(C)=O)[C@@H](OP(=O)([O-])OP(=O)([O-])OC/C=C(/C)CC/C=C(/C)CC/C=C(/C)CC/C=C(/C)CC/C=C(/C)CC/C=C(/C)CC/C=C(/C)CC/C=C(/C)CC/C=C(\C)CC/C=C(\C)CCC=C(C)C)O[C@@H]2CO)O[C@@H]1CO

The same reaction in each source database:
- MetaCyc RXN-16691: a nascent peptidoglycan with (L-alanyl-gamma-D-glutamyl-meso-2,6-diaminopimeloyl-glycine) tetrapeptide => a mature peptidoglycan with (L-alanyl-gamma-D-glutamyl-meso-2,6-diaminopimeloyl-glycine) tetrapeptide + H+ + di-trans,octa-cis-undecaprenyl diphosphate
